D-allulose-6-phosphate 3-epimerase (alsE, b4085, UniProt P32719)

Organism: Escherichia coli K-12 MG1655
EC: 5.1.3.-
General function: Involved in catalytic activity
Specific function: Specific function unknown

Pathways:
Fructose and mannose metabolism (ec00051)

Reactions:
D-Allulose-6-phosphate <=> Fructose 6-phosphate (PMID 21988831)

Metabolites:
beta-D-Fructose 6-phosphate; D-Allulose-6-phosphate; D-tagatofuranose 6-phosphate; Fructose 6-phosphate

Gene Ontology:
Function: catalytic activity; isomerase activity; racemase and epimerase activity; racemase and epimerase activity, acting on carbohydrates and derivatives; ribulose-phosphate 3-epimerase activity
Process: carbohydrate metabolic process; metabolic process; primary metabolic process

References:
PMID 8265357, PMID 9278503, PMID 16738553, PMID 9401019